Organism: Homo sapiens
Source: HGNC, functional category of intercellular communication
Parent category: receptor

Members (13):
1. CD22, CD33, SIGLEC1, SIGLEC10, SIGLEC11, SIGLEC12, SIGLEC14, SIGLEC15, SIGLEC16, SIGLEC5, SIGLEC6, SIGLEC9, SIGLECL1

Category: sialic acid binding lectin